Peptidoglycan biosynthesis in Salmonella agona (strain SL483)

Class: Cell wall biogenesis

Member: Phospho-N-acetylmuramoyl-pentapeptide-transferase, gene mraY (SeAg_B0142), UniProt B5F7W1, EC 2.7.8.13
  UDP-N-acetyl-alpha-D-muramoyl-L-alanyl-gamma-D-glutamyl-meso-2,6-diaminopimeloyl-D-alanyl-D-alanine + di-trans,octa-cis-undecaprenyl phosphate = di-trans,octa-cis-undecaprenyl diphospho-N-acetyl-alpha-D-muramoyl-L-alanyl-D-glutamyl-meso-2,6-diaminopimeloyl-D-alanyl-D-alanine + UMP [RHEA:28386]
  Cofactors: Mg(2+)
  Location: Cell inner membrane; Multi-pass membrane protein
  Evidence for the pathway: by sequence model
Member: Biosynthetic peptidoglycan transglycosylase, gene mtgA (SeAg_B3516), UniProt B5F6X7, EC 2.4.99.28
  [GlcNAc-(1->4)-Mur2Ac(oyl-L-Ala-gamma-D-Glu-L-Lys-D-Ala-D-Ala)](n)-di-trans,octa-cis-undecaprenyl diphosphate + beta-D-GlcNAc-(1->4)-Mur2Ac(oyl-L-Ala-gamma-D-Glu-L-Lys-D-Ala-D-Ala)-di-trans,octa-cis-undecaprenyl diphosphate = [GlcNAc-(1->4)-Mur2Ac(oyl-L-Ala-gamma-D-Glu-L-Lys-D-Ala-D-Ala)](n+1)-di-trans,octa-cis-undecaprenyl diphosphate + di-trans,octa-cis-undecaprenyl diphosphate + H(+) [RHEA:23708]
  Location: Cell inner membrane; Single-pass membrane protein
  Evidence for the pathway: by sequence model
Member: UDP-N-acetylglucosamine 1-carboxyvinyltransferase, gene murA (SeAg_B3497), UniProt B5F6V8, EC 2.5.1.7
  phosphoenolpyruvate + UDP-N-acetyl-alpha-D-glucosamine = UDP-N-acetyl-3-O-(1-carboxyvinyl)-alpha-D-glucosamine + phosphate [RHEA:18681]
  Location: Cytoplasm
  Evidence for the pathway: by sequence model
Member: UDP-N-acetylmuramate--L-alanine ligase, gene murC (SeAg_B0146), UniProt B5F7W5, EC 6.3.2.8
  UDP-N-acetyl-alpha-D-muramate + L-alanine + ATP = UDP-N-acetyl-alpha-D-muramoyl-L-alanine + ADP + phosphate + H(+) [RHEA:23372]
  Location: Cytoplasm
  Evidence for the pathway: by sequence model
Member: UDP-N-acetylglucosamine--N-acetylmuramyl-(pentapeptide) pyrophosphoryl-undecaprenol N-acetylglucosamine transferase, gene murG (SeAg_B0145), UniProt B5F7W4, EC 2.4.1.227
  di-trans,octa-cis-undecaprenyl diphospho-N-acetyl-alpha-D-muramoyl-L-alanyl-D-glutamyl-meso-2,6-diaminopimeloyl-D-alanyl-D-alanine + UDP-N-acetyl-alpha-D-glucosamine = di-trans,octa-cis-undecaprenyl diphospho-[N-acetyl-alpha-D-glucosaminyl-(1->4)]-N-acetyl-alpha-D-muramoyl-L-alanyl-D-glutamyl-meso-2,6-diaminopimeloyl-D-alanyl-D-alanine + UDP + H(+) [RHEA:31227]
  Location: Cell inner membrane; Peripheral membrane protein; Cytoplasmic side
  Evidence for the pathway: by sequence model
